Possible Homo sapiens genes, matched automatically to the figure's text: BARD1, SET, ERBB4, EDNRA, RBM8A, MYC, ESR1, ERAL1, MTA2

Caption: Pathway analysis of hormone-regulated genes identified by RNA sequencing of BT474 cells. Enrichment map of the DHT- (A) and PROG- (B) regulated genes. The analysis was performed using the Cytoscape software (GSEA 3.0, Enrichment Map plugin, q-value < 0.1). Blue color nodes represent downregulated gene sets, whereas red color nodes show the upregulated gene sets. The node size corresponds to the number of genes included within each gene set. For details see under Section “methods”
Paper: Transcriptome profiling and proteomic validation reveals targets of the androgen receptor signaling in the BT-474 breast cancer cell line. Stella K. Vasiliou, et al. Clin Proteomics. 2022;19:14. PMC9107748, F3a
Pathway figure: Transcriptome profiling and proteomic validation reveals targets of the androgen receptor signaling in the BT-474 breast cancer cell line
